Regulator: naltrexone
Type: chemical
Organism: Homo sapiens
Identifier: CHEBI:7465

Targets:
naltrexone (chemical) down-regulates the activity of OPRD1 by chemical inhibition. PMID 9686407
naltrexone (chemical) down-regulates the activity of OPRK1 by chemical inhibition. PMID 9686407
naltrexone (chemical) down-regulates the activity of OPRM1 by chemical inhibition. PMID 9686407